Pathway figure: Signaling Molecules: Hydrogen Sulfide and Polysulfide
Paper: Signaling Molecules: Hydrogen Sulfide and Polysulfide. Hideo Kimura. Antioxid Redox Signal. 2015 Feb 10;22(5):362-376. PMC4307032, F2
Text mining of the figure suggests these Homo sapiens genes: DAO, CAT, CBS

Caption: Production of H2S from d-cysteine by the 3MST/DAO pathway. d-Cysteine is metabolized by the peroxisomal enzyme DAO to 3MP, which is transferred to the mitochondria and metabolized by 3MST to H2S. In the kidney, the production of H2S from d-cysteine is 60 times higher than that from l-cysteine. DAO, d-amino acid oxidase; 3MP, 3-mercaptopyruvate.
